MNXR167267: reaction in the MetaNetX namespace

Reaction: a 5'-end diphospho-(purine-ribonucleoside) in mRNA + (N(2),N(2),N(7))-trimethyl-GMP = a 5'-end (N(2),N(2),N(7)-trimethyl 5'-triphosphoguanosine)-purine ribonucleoside in mRNA + H2O
Not balanced or not checked.

The same reaction in each source database:
- Rhea 37103: a 5'-end (N(2),N(2),N(7)-trimethyl 5'-triphosphoguanosine)-purine ribonucleoside in mRNA + H2O = (N(2),N(2),N(7))-trimethyl-GMP + a 5'-end diphospho-(purine-ribonucleoside) in mRNA + 2 H(+)
